Organism: Saccharomyces cerevisiae S288C
EC: 3.2.1.58
Location: Secreted, cell wall.
General function: Involved in hydrolase activity, hydrolyzing O-glycosyl compounds
Specific function: Glucanases possibly play a role in cell expansion during growth, in cell-cell fusion during mating, and in spore release during sporulation. This enzyme may be involved in beta-glucan degradation and also function biosynthetically as a transglycosylase

## Pathways
Starch and sucrose metabolism (PW002481); Starch and sucrose metabolism (ec00500)

## Reactions
Alpha-D-Glucose + 1,3-beta-D-Glucan <=> 1,3-beta-D-Glucan + water

## Metabolites
Alpha-D-Glucose; D-Glucose; water; 1,3-beta-D-Glucan

## Gene Ontology
Function: catalytic activity; binding; ion binding; cation binding; hydrolase activity; hydrolase activity, acting on glycosyl bonds; hydrolase activity, hydrolyzing O-glycosyl compounds
Process: metabolic process; primary metabolic process; carbohydrate metabolic process

## References
PMID 12455695, PMID 9169869, PMID 14562106, PMID 8458852, PMID 8935650, PMID 17322287, PMID 9090054, PMID 2509432, PMID 9748433, PMID 17933563

Protein: Glucan 1,3-beta-glucosidase (BGL2, YGR282C, UniProt P15703); also called Exo-1,3-beta-glucanase, GP29, Soluble cell wall protein 9